Participants:
- (6Z)-octenoyl-CoA [(6Z)-octenoyl-CoA(4−)]: CHEBI:172383; formula C29H44N7O17P3S, charge -4; SMILES C/C=C\CCCCC(=O)SCCNC(=O)CCNC(=O)[C@H](O)C(C)(C)COP(=O)([O-])OP(=O)([O-])OC[C@H]1O[C@@H](n2cnc3c(N)ncnc32)[C@H](O)[C@@H]1OP(=O)([O-])[O-]
- H2O [water]: CHEBI:15377; formula H2O, charge 0; SMILES O
- S-(6Z-octenoyl)-4'-phosphopantetheine [S-(6Z-octenoyl)-4'-phosphopantetheine(2−)]: CHEBI:172384; formula C19H33N2O8PS, charge -2; SMILES C/C=C\CCCCC(=O)SCCNC(=O)CCNC(=O)[C@H](O)C(C)(C)COP(=O)([O-])[O-]
- adenosine 3',5'-bisphosphate [adenosine 3',5'-bismonophosphate(4−)]: CHEBI:58343; formula C10H11N5O10P2, charge -4; SMILES Nc1ncnc2c1ncn2[C@@H]1O[C@H](COP(=O)([O-])[O-])[C@@H](OP(=O)([O-])[O-])[C@H]1O
- 2 x H(+) [hydron]: CHEBI:15378; formula H, charge 1; SMILES [H+]
Reaction SMILES (left to right): C/C=C\CCCCC(=O)SCCNC(=O)CCNC(=O)[C@H](O)C(C)(C)COP(=O)([O-])OP(=O)([O-])OC[C@H]1O[C@@H](N2C=NC3=C2N=CN=C3N)[C@H](O)[C@@H]1OP(=O)([O-])[O-].[H]O[H]>>C/C=C\CCCCC(=O)SCCNC(=O)CCNC(=O)[C@H](O)C(C)(C)COP(=O)([O-])[O-].NC1=NC=NC2=C1N=CN2[C@@H]1O[C@H](COP(=O)([O-])[O-])[C@@H](OP(=O)([O-])[O-])[C@H]1O.[H+].[H+]
Status: approved, chemically balanced.

Enzymes curated in Swiss-Prot (7 proteins, 7 organisms):
- Mus musculus (Mouse): Nudt19, Acyl-coenzyme A diphosphatase NUDT19 (P11930; physiological direction left-to-right; experimental; PMID:16185196)
- Gallus gallus (Chicken): NUDT19, Acyl-coenzyme A diphosphatase NUDT19 (Q5ZL13; physiological direction left-to-right; by similarity)
- Homo sapiens (Human): NUDT19, Acyl-coenzyme A diphosphatase NUDT19 (A8MXV4; physiological direction left-to-right; by similarity)
- Mus caroli (Ryukyu mouse) (Ricefield mouse): Nudt19, Acyl-coenzyme A diphosphatase NUDT19 (Q7M0H3; physiological direction left-to-right; by similarity)
- Mus saxicola (Elliot's brown spiny mouse) (Rock-loving mouse): Nudt19, Acyl-coenzyme A diphosphatase NUDT19 (Q7M0H4; physiological direction left-to-right; by similarity)
- Rattus norvegicus (Rat): Nudt19, Acyl-coenzyme A diphosphatase NUDT19 (Q6AYD9; physiological direction left-to-right; by similarity)
- Xenopus laevis (African clawed frog): nudt19, Acyl-coenzyme A diphosphatase NUDT19 (Q5PQ50; physiological direction left-to-right; by similarity)

Literature: PMID:16185196

These participants make up RHEA:67528: (6Z)-octenoyl-CoA + H2O = S-(6Z-octenoyl)-4'-phosphopantetheine + adenosine 3',5'-bisphosphate + 2 H(+)
Gene Ontology function: GO:0010945 coenzyme A diphosphatase activity
Specific form of: an acyl-CoA + H2O = an acyl-4'-phosphopantetheine + adenosine 3',5'-bisphosphate + 2 H(+) (RHEA:50044)
